Gapt (MGI:MGI:3608341)
GO-CAM causal activity model. Organism: Mus musculus.

Annotated activities:
- Gapt acts causally upstream of or within B cell homeostasis (acts on population of marginal zone B cell of spleen) [mutant phenotype: PMID 18559951]
- Gapt acts causally upstream of or within immunoglobulin production involved in immunoglobulin-mediated immune response (output Ighg2b) [mutant phenotype: PMID 18559951]
- Gapt acts causally upstream of or within B cell proliferation involved in immune response [mutant phenotype: PMID 18559951]
- Gapt acts causally upstream of or within immunoglobulin production involved in immunoglobulin-mediated immune response (output Ighg3) [mutant phenotype: PMID 18559951]
- Gapt acts causally upstream of or within immunoglobulin production involved in immunoglobulin-mediated immune response (output Ighm) [mutant phenotype: PMID 18559951]